A compound

Properties:
* Formula: C6H6Cl2
* Exact mass: 147.9847
* Mol weight: 149.01

Reactions:
* delta-3,4,5,6-Tetrachlorocyclohexene <=> this compound + 2 Cl- (R05534)
* this compound <=> Chlorobenzene + Cl- + H+ (R05535)
* this compound <=> Benzene + 2 Cl- (R05536)

Pathways:
* Chlorocyclohexane and chlorobenzene degradation (map00361)
* Microbial metabolism in diverse environments (map01120)

The compound described above: 5,6-Dichloro-1,3-cyclohexadiene
KEGG compound C11352

Cross-references:
* PubChem: 13527
* ChEBI: 1997
* NIKKAJI: J1.998.183E
